Pathway figure: Protective Effects of Equol (Soy Isoflavone Metabolite) on Coronary Heart Diseases—From Molecular Mechanisms to Studies in Humans
Paper: Potential Protective Effects of Equol (Soy Isoflavone Metabolite) on Coronary Heart Diseases—From Molecular Mechanisms to Studies in Humans. Xiao Zhang, et al. Nutrients. 2021 Nov;13(11):3739. PMC8622975, F4

Caption: Signaling and pathways on which equol exerts antioxidative effect. (A): ROS pathway []. (B): NADPH pathway []. “⏊” indicates the inhibitory effect by equol. MDA: malondialdehyde, 4-HNE: dyhidroxynonel, LOOHs: lipid hydroperoxides, ROS: reactive oxygen, DNA: deoxyribonucleic acid, ONOO-: peroxynitrite, NO2: nitrogen dioxide, O2-: superoxide, MPO: myeloperoxidase, NADPH: nicotinamide adenine dinucleotide phosphate, apoB: apolipoprotein B, iNOS: inducible nitric oxide synthase, H2O2: hydrogen peroxide.
